Pathway figure: Overview of PI3K/AKT/mTOR signaling pathway and downstream effects
Paper: 11C-Labeled Pictilisib (GDC-0941) as a Molecular Tracer Targeting Phosphatidylinositol 3-Kinase (PI3K) for Breast Cancer Imaging. Na Han, et al. Contrast Media Mol Imaging. 2019;2019:1760184. PMC6877939, Figure 1
Possible Homo sapiens genes, matched automatically to the figure's text: EGFR, PI3, PTEN

Caption: Overview of PI3K/AKT/mTOR signaling pathway and downstream effects. Pictilisib blocks the catalytic activity of PI3K class I isoforms. When pictilisib is labeled with radionuclides, this probe can target and monitor PI3K. Note: the red arrow indicates inhibition and the green arrow indicates promotion. EGFR: epithelial growth factor receptor; IGF-1R: insulin-like growth factor-1 receptor; PIP2: phosphatidylinositol-4,5-bisphosphate; PIP3: phosphatidylinositol-3,4,5-triphosphate; AKT: protein kinase B; mTOR: mammalian target of rapamycin; PTEN: tensin homologue deleted on chromosome 10; PIK3CA: phosphatidylinositol-4,5-bisphosphate 3-kinase catalytic subunit alpha.
